Type: protein
Organism: Homo sapiens

Targets:
1. [this protein] up-regulates RBPJ by binding. PMID 11404076
2. [this protein] increases the expression of HES1 by transcriptional regulation (indirect). PMID 21743488
3. [this protein] increases the expression of HEYL by transcriptional regulation (indirect). PMID 11044625

Regulator: NOTCH3
Identifier: Q9UM47
Protein name: Neurogenic locus notch homolog protein 3